Targeting Cell Death: Pyroptosis, Ferroptosis, Apoptosis and Necroptosis in Osteoarthritis
Targeting Cell Death: Pyroptosis, Ferroptosis, Apoptosis and Necroptosis in Osteoarthritis. Jian Yang, et al. Front Cell Dev Biol. 2021;9:789948. PMC8804296, F1

The relationship between pyroptosis and osteoarthritis (OA). Pyroptosis: DAMPs and TLRs can interact to exacerbate the inflammatory response. TLRs initiate a signaling cascade leading to cell activation, increased release of the NLRP3 inflammasome, activation of NF-κB and MAPK signaling pathway, and production of associated inflammatory factors (including TNF, IL-12, IL-6, IL-8 and pro-IL-1β) that in turn activate a strong inflammatory response. The inflammatory response promotes the increased release of IL-1β and IL-18 on the cartilage surface exacerbating cartilage damage and also enhancing pyroptosis signaling. The NLRP3 inflammasome can activate caspase-1 which further activates GSDMD to undergo shearing to form the N-terminal end. The N-terminal end of GSDMD leads to cell membrane perforation and ultimately induces pyroptosis. Caspases-4/5/11 are also able to activate GSDMD and can induce pyroptosis.

Automatic matches of the figure's words to Homo sapiens gene names (unchecked): NLRP3, GSDMD, IL1B, TNF
Automatic matches of the figure's words to Mus musculus gene names (unchecked): Nlrp3, Gsdmd, Tnf
